CTP biosynthesis via de novo pathway in Xanthomonas oryzae pv. oryzae (strain PXO99A)

Class: Pyrimidine metabolism

Sub-pathway: CTP from UDP
Step 2 of 2: CTP synthase, gene pyrG (PXO_00174), UniProt B2SUA3, EC 6.3.4.2
  UTP + L-glutamine + ATP + H2O = CTP + L-glutamate + ADP + phosphate + 2 H(+) [RHEA:26426]
  L-glutamine + H2O = L-glutamate + NH4(+) [RHEA:15889]
  UTP + NH4(+) + ATP = CTP + ADP + phosphate + 2 H(+) [RHEA:16597]
  Regulation: Allosterically activated by GTP, when glutamine is the substrate; GTP has no effect on the reaction when ammonia is the substrate. The allosteric effector GTP functions by stabilizing the protein conformation that binds the tetrahedral intermediate(s) formed during glutamine hydrolysis. Inhibited by the product CTP, via allosteric rather than competitive inhibition.
  Evidence for the pathway: by sequence model
